Protoporphyrin-IX biosynthesis in Caldicellulosiruptor bescii (strain ATCC BAA-1888 / DSM 6725 / KCTC 15123 / Z-1320) (Anaerocellum thermophilum)

Class: Porphyrin-containing compound metabolism

Sub-pathway: 5-aminolevulinate from L-glutamyl-tRNA(Glu)
Step 1 of 2: Glutamyl-tRNA reductase, gene hemA (Athe_1195), UniProt B9MRJ1, EC 1.2.1.70
  (S)-4-amino-5-oxopentanoate + tRNA(Glu) + NADP(+) = L-glutamyl-tRNA(Glu) + NADPH + H(+) [RHEA:12344]
  Evidence for the pathway: by sequence model
Step 2 of 2: Glutamate-1-semialdehyde 2,1-aminomutase, gene hemL (Athe_1201), UniProt B9MRJ7, EC 5.4.3.8
  (S)-4-amino-5-oxopentanoate = 5-aminolevulinate [RHEA:14265]
  Cofactors: pyridoxal 5'-phosphate
  Location: Cytoplasm
  Evidence for the pathway: by sequence model
